RHEA:52596: 3alpha-hydroxybile acid CoA 3-dehydrogenase

Enzyme classification: EC 1.1.1.395, 3alpha-hydroxybile acid CoA 3-dehydrogenase
Equation: lithocholoyl-CoA + NAD(+) = 3-oxocholan-24-oyl-CoA + NADH + H(+)
Left side:
- lithocholoyl-CoA [lithocholyl-CoA(4−)]: CHEBI:87438; formula C45H70N7O18P3S, charge -4; SMILES C[C@H](CCC(=O)SCCNC(=O)CCNC(=O)[C@H](O)C(C)(C)COP(=O)([O-])OP(=O)([O-])OC[C@H]1O[C@@H](n2cnc3c(N)ncnc32)[C@H](O)[C@@H]1OP(=O)([O-])[O-])[C@H]1CC[C@H]2[C@@H]3CC[C@@H]4C[C@H](O)CC[C@]4(C)[C@H]3CC[C@]12C
- NAD(+) [NAD(1−)]: CHEBI:57540; formula C21H26N7O14P2, charge -1; SMILES NC(=O)c1ccc[n+]([C@@H]2O[C@H](COP(=O)([O-])OP(=O)([O-])OC[C@H]3O[C@@H](n4cnc5c(N)ncnc54)[C@H](O)[C@@H]3O)[C@@H](O)[C@H]2O)c1
Right side:
- 3-oxocholan-24-oyl-CoA [3-oxocholan-24-oyl-CoA(4−)]: CHEBI:136703; formula C45H68N7O18P3S, charge -4; SMILES C[C@H](CCC(=O)SCCNC(=O)CCNC(=O)[C@H](O)C(C)(C)COP(=O)([O-])OP(=O)([O-])OC[C@H]1O[C@@H](n2cnc3c(N)ncnc32)[C@H](O)[C@@H]1OP(=O)([O-])[O-])[C@H]1CC[C@H]2[C@@H]3CC[C@@H]4CC(=O)CC[C@]4(C)[C@H]3CC[C@]12C
- NADH [NADH(2−)]: CHEBI:57945; formula C21H27N7O14P2, charge -2; SMILES NC(=O)C1=CN([C@@H]2O[C@H](COP(=O)([O-])OP(=O)([O-])OC[C@H]3O[C@@H](n4cnc5c(N)ncnc54)[C@H](O)[C@@H]3O)[C@@H](O)[C@H]2O)C=CC1
- H(+) [hydron]: CHEBI:15378; formula H, charge 1; SMILES [H+]
Reaction SMILES (left to right): [H][C@]12CC[C@@]3([H])[C@]4([H])CC[C@]([H])([C@]([H])(C)CCC(=O)SCCNC(=O)CCNC(=O)[C@H](O)C(C)(C)COP(=O)([O-])OP(=O)([O-])OC[C@H]5O[C@@H](N6C=NC7=C6N=CN=C7N)[C@H](O)[C@@H]5OP(=O)([O-])[O-])[C@@]4(C)CC[C@]3([H])[C@@]1(C)CC[C@@H](O)C2.NC(=O)C1=CC=C[N+]([C@@H]2O[C@H](COP(=O)([O-])OP(=O)([O-])OC[C@H]3O[C@@H](N4C=NC5=C4N=CN=C5N)[C@H](O)[C@@H]3O)[C@@H](O)[C@H]2O)=C1>>[H][C@]12CC[C@@]3([H])[C@]4([H])CC[C@]([H])([C@]([H])(C)CCC(=O)SCCNC(=O)CCNC(=O)[C@H](O)C(C)(C)COP(=O)([O-])OP(=O)([O-])OC[C@H]5O[C@@H](N6C=NC7=C6N=CN=C7N)[C@H](O)[C@@H]5OP(=O)([O-])[O-])[C@@]4(C)CC[C@]3([H])[C@@]1(C)CCC(=O)C2.NC(=O)C1=CN([C@@H]2O[C@H](COP(=O)([O-])OP(=O)([O-])OC[C@H]3O[C@@H](N4C=NC5=C4N=CN=C5N)[C@H](O)[C@@H]3O)[C@@H](O)[C@H]2O)C=CC1.[H+]
Status: approved, chemically balanced.
Gene Ontology function: GO:0033792 3alpha-hydroxy bile acid-CoA-ester 3-dehydrogenase activity
Cross-references: MetaCyc RXN-17404
Specific form of: a 3alpha-hydroxy bile acid CoA + NAD(+) = a 3-oxo bile acid CoA + NADH + H(+) (RHEA:55380)

Enzymes curated in Swiss-Prot (2 proteins, 1 organisms):
- Clostridium scindens (strain JCM 10418 / VPI 12708): baiA1, 3alpha-hydroxy bile acid-CoA-ester 3-dehydrogenase 1/3 (P07914; experimental; PMID:23836456); baiA2, 3alpha-hydroxy bile acid-CoA-ester 3-dehydrogenase 2 (P19337; experimental; PMID:23836456)

Literature: PMID:23836456
